Organism: Pseudomonas aeruginosa PAO1
Source: PAMDB

Proteins
5,10-methylenetetrahydrofolate reductase (metF, PA0430); ATP synthase subunit alpha (atpA, PA5556); ATP synthase subunit beta (atpD, PA5554); Acetate kinase (ackA, PA0836); Acetyl-coenzyme A synthetase (acs, PA0887); Catalase HPII (katE, PA2147); D-3-phosphoglycerate dehydrogenase (serA, PA0316); Enolase (eno, PA3635); Flagellum-specific ATP synthase (fliI, PA1104); Formate dehydrogenase, nitrate-inducible, major subunit (fdnG, PA4812); Fructose-1,6-bisphosphatase class 1 (fbp, PA5110); Glycerate kinase 2 (garK, PA1052); Phosphate acetyltransferase (pta, PA0835); Phosphoenolpyruvate carboxylase (ppc, PA3687); Phosphoenolpyruvate synthase (ppsA, PA1770); Phosphoserine aminotransferase (serC, PA3167); S-(hydroxymethyl)glutathione dehydrogenase (frmA, PA3629); S-formylglutathione hydrolase yeiG (yeiG, PA3628); Serine hydroxymethyltransferase (glyA, PA4602)

Metabolites
2-Oxo-3-hydroxy-4-phosphobutanoic acid; 2-Phospho-D-glyceric acid; 3-Phospho-D-glycerate; 3-Sulfopyruvic acid; 4-Hydroxyphenylpyruvic acid; 5,10-Methylene-THF; 5-Amino-6-ribitylamino uracil; 5-Methyltetrahydrofolic acid; ADP; Acetic acid; Acetyl-CoA; Acetylphosphate; Adenosine monophosphate; Adenosine triphosphate; Carbon dioxide; Coenzyme A; D-2-Hydroxyglutaric acid; D-Glyceraldehyde 3-phosphate; D-Serine; Dihydroxyacetone phosphate; Formaldehyde; Formic acid; Fructose 1,6-bisphosphate; Fructose 6-phosphate; Glutathione; Glyceric acid; Glycine; Glyoxylic acid; Hydrogen (gas); Hydrogen carbonate; Hydrogen ion; Hydrogen peroxide; Hydroquinone; Hydroxypyruvic acid; L-Glutamate; L-Malic acid; L-Serine; Methanol; NAD; NADH; NADP; NADPH; O-Phospho-4-hydroxy-L-threonine; Oxalacetic acid; Oxygen; Phosphate; Phosphoenolpyruvic acid; Phosphohydroxypyruvic acid; Phosphoserine; Pyrophosphate; Pyruvic acid; Quinone; S-(Hydroxymethyl)glutathione; S-Formylglutathione; Sodium; Tetrahydrofolic acid; Water; Xylulose 5-phosphate; alpha-Ketoglutarate

Reactions of these enzymes among the pathway's metabolites
1. Fructose 6-phosphate + Phosphate => Fructose 1,6-bisphosphate + Water; enzyme: Fructose-1,6-bisphosphatase class 1 (fbp)
2. Tetrahydrofolic acid + L-Serine <=> 5,10-Methylene-THF + Glycine + Water; enzyme: Serine hydroxymethyltransferase (glyA)

Pathway: Methane metabolism (pae00680)